Pattern to Link Adenosine Signaling, Circadian System, and Potential Final Common Pathway in the Pathogenesis of Major Depressive Disorder
A Pattern to Link Adenosine Signaling, Circadian System, and Potential Final Common Pathway in the Pathogenesis of Major Depressive Disorder. Xin-Ling Wang, et al. Mol Neurobiol. 2022;59(11):6713-6723. PMC9525429, F1

Pattern of a potential final common mechanism of antidepressant action. Acute or chronic SD increases the adenosine levels in the brain and activates A1Rs and A2ARs. Subsequently, ARs act on various signaling pathways, including cAMP, PKA, Ca2 + , and MAPK in the cytoplasm, and converge on the phosphorylation of the transcriptional factor CREB. The phosphorylated CREB enters the nucleus and binds with the CRE sites on Homer1 and Per1/2 promoters to regulate their transcription. Simultaneously, these genes are transcriptionally regulated by CLOCK/BMAL1 via E-box elements on their promoters. Concurrently, PER form complexes with CRY in the cytoplasm, which in turn compete with CLOCK/BMAL1 complexes and block their transcription, as well as Homer1a expression. SD, sleep deprivation; AC, adenylate cyclase; PLCb, phospholipase C beta; ATP, adenosine triphosphate; cAMP, cyclic adenosine monophosphate; IP3, inositol triphosphate; PKA, protein kinase A; ER, endoplasmic reticulum. Arrows indicate activation: the thicker arrow indicates that adenosine may have a preferential activation effect on A1R during acute SD. In parallel, the red lines indicate inhibition, where the thicker line indicates greater inhibition of A2AR by caffeine

Automatic matches of the figure's words to Homo sapiens gene names (unchecked): BMAL1, CLOCK, PER1, CRY1, PER2
